TRR2 (SGD:S000001148)
Organism: Saccharomyces cerevisiae S288C
Type: Gene Ontology causal activity model

Annotated activities:
- TRR2 acts in cellular response to oxidative stress [mutant phenotype: PMID 10037727]
- TRR2 has thioredoxin-disulfide reductase (NADPH) activity; input TRX3 [direct assay: PMID 10037727]
Other statements:
- TRR2 (located in mitochondrion) [high throughput direct assay: PMID 16823961]